EIF3 complex (EIF3B, EIF3J, EIF3I)
Homo sapiens, CORUM

Functions: translational initiation
Cell line: HeLa cells, HEK293 cells
Purification: pull down
Reference: PMID 14688252

Subunits (3):
- EIF3J (eukaryotic translation initiation factor 3 subunit J): Eukaryotic translation initiation factor 3 subunit J
- EIF3I (eukaryotic translation initiation factor 3 subunit I): Eukaryotic translation initiation factor 3 subunit I
- EIF3B (eukaryotic translation initiation factor 3 subunit B): Eukaryotic translation initiation factor 3 subunit B
